Caption: Possible downstream regulatory pathway of SUT1 overexpression Note: TFs and genes with red fonts denote they are differentially expressed
Paper: TF-centered downstream gene set enrichment analysis: Inference of causal regulators by integrating TF-DNA interactions and protein post-translational modifications information. Qi Liu, et al. BMC Bioinformatics. 2010;11(Suppl 11):S5-S5. PMC3024863, F7
Pathway figure: Possible downstream regulatory pathway of SUT1 overexpression Note: TFs and genes with red fonts denote they are differentially expressed
